Pex26-Pex6-Pex1 complex

Organism: Homo sapiens

Subunits
Peroxisome biogenesis factor 1 (PEX1, UniProt O43933). Required for stability of PEX5 and protein import into the peroxisome matrix. Anchored by PEX26 to peroxisome membranes, possibly to form heteromeric AAA ATPase complexes required for the import of proteins into peroxisomes.
Peroxisome assembly protein 26 (PEX26, UniProt Q7Z412). Probably required for protein import into peroxisomes. Anchors PEX1 and PEX6 to peroxisome membranes, possibly to form heteromeric AAA ATPase complexes required for the import of proteins into peroxisomes. Involved in the import of catalase and proteins containing a PTS2 target sequence, but not in import of proteins with a PTS1 target sequence.
Peroxisome assembly factor 2 (PEX6, UniProt Q13608). Involved in peroxisome biosynthesis. Required for stability of the PTS1 receptor. Anchored by PEX26 to peroxisome membranes, possibly to form heteromeric AAA ATPase complexes required for the import of proteins into peroxisomes.